2,6-Dioxo-6-phenylhexa-3-enoate (cpd00935) in ModelSEED biochemistry

formula C12H9O4, charge -1, mass 217.0; SMILES O=C([O-])C(=O)/C=C/CC(=O)c1ccccc1; InChIKey QPGAZPBFRAAJBD-XBXARRHUSA-M

Synonyms: 2-Hydroxy-6-oxo-6-phenylhexa-2,4-dienoate

KEGG C01273; MetaCyc CPD-14298

Formed in:
- O2 + 3-Phenylcatechol => H+ + 2,6-Dioxo-6-phenylhexa-3-enoate (rxn02478, EC 1.13.11.39)
- 2-hydroxy-6-oxo-6-phenyl-2,4-hexadienoate <=> 2,6-Dioxo-6-phenylhexa-3-enoate (rxn23578)
Consumed in:
- H2O + 2,6-Dioxo-6-phenylhexa-3-enoate => H+ + Benzoate + Oxopent-4-enoate (rxn01898, EC 3.7.1.8)
- NADPH + H+ + 2,6-Dioxo-6-phenylhexa-3-enoate => NADP + 2,6-Dioxo-6-phenylhexanoate (rxn02479, EC 1.3.1.40)
- H2O + 2,6-Dioxo-6-phenylhexa-3-enoate => H+ + Benzoate + 2-keto-4-pentenoate (rxn18912, EC 3.7.1.8)
- H2O + 2,6-Dioxo-6-phenylhexa-3-enoate => H+ + Benzoate + (2Z)-2-hydroxypenta-2,4-dienoate (rxn41777)